Regulated entity: TXN2
Type: protein
Organism: Homo sapiens
Identifier: Q99757
Protein name: Thioredoxin, mitochondrial

Curated causal relations that act on it:
- RUNX3 (Runt-related transcription factor 3) represses the expression of TXN2 by transcriptional regulation (indirect).
  Evidence (PMID 17956589; Homo sapiens, MKN-1 cell): Comprehensive analysis using a cDNA microarray showed that RUNX3 upregulated 17 apoptosis-related genes (including FADD, TRAF6, caspase-2, ING1, ING4, Calpain 10, and DNase1) and downregulated 135 apoptosis-related genes (including FLIP, PEA15, TXN2, HSPD1, IKK, and TIAL1) in MKN-1 cells.